CellML model, repository biosimulations/biosimulations-physiome: Model Structure

Abstract: This paper gives the 2006 self-consistent set of values of the basic constants and conversion factors of physics and chemistry recommended by the Committee on Data for Science and Technology (CODATA) for international use. Further, it describes in detail the adjustment of the values of the constants, including the selection of the final set of input data based on the results of least-squares analyses. The 2006 adjustment takes into account the data considered in the 2002 adjustment as well as the data that became available between 31 December 2002, the closing date of that adjustment, and 31 December 2006, the closing date of the new adjustment. The new data have led to a significant reduction in the uncertainties of many recommended values. The 2006 set replaces the previously recommended 2002 CODATA set and may also be found on the World Wide Web at physics.nist.gov/constants.
The complete original reference is cited below:
CODATA Recommended Values of the Fundamental Physical Constants: 2006, Peter J. Mohr, Barry N. Taylor, and David B. Newell, 2008, National Institute of Standards and Technology .

Component codata_2006_universal
  speed_of_light_in_vacuum = 299792458
  magnetic_constant = 4e-07 * pi
  electric_constant = 1 / (speed_of_light_in_vacuum * speed_of_light_in_vacuum * magnetic_constant)
  characteristic_impedance_of_vacuum = speed_of_light_in_vacuum * magnetic_constant
  Newtonian_constant_of_gravitation = 6.67428e-11
  Newtonian_constant_of_gravitation_over_h_bar_c = 6.70881e-39
  Planck_constant = 6.62607e-34
  Planck_constant_in_eV_s = 4.13567e-15
  Planck_constant_over_2_pi = 1.05457e-34
  Planck_constant_over_2_pi_in_eV_s = 6.58212e-16
  Planck_constant_over_2_pi_times_c_in_MeV_fm = 197.327
  Planck_mass = 2.17644e-08
  Planck_mass_energy_equivalent_in_GeV = 1.22089e+19
  Planck_temperature = 1.41678e+32
  Planck_length = 1.61625e-35
  Planck_time = 5.39124e-44
Component codata_2006_universal_uncertainty
  speed_of_light_in_vacuum_uncertainty = 0
  magnetic_constant_uncertainty = 0
  electric_constant_uncertainty = 0
  characteristic_impedance_of_vacuum_uncertainty = 0
  Newtonian_constant_of_gravitation_uncertainty = 6.7e-15
  Newtonian_constant_of_gravitation_over_h_bar_c_uncertainty = 6.7e-43
  Planck_constant_uncertainty = 3.3e-41
  Planck_constant_in_eV_s_uncertainty = 1e-22
  Planck_constant_over_2_pi_uncertainty = 5.3e-42
  Planck_constant_over_2_pi_in_eV_s_uncertainty = 1.6e-23
  Planck_constant_over_2_pi_times_c_in_MeV_fm_uncertainty = 4.9e-06
  Planck_mass_uncertainty = 1.1e-12
  Planck_mass_energy_equivalent_in_GeV_uncertainty = 6.1e+14
  Planck_temperature_uncertainty = 7.1e+27
  Planck_length_uncertainty = 8.1e-40
  Planck_time_uncertainty = 2.7e-48
Component codata_2006_electromagnetic
  elementary_charge = 1.60218e-19
  elementary_charge_over_h = 2.41799e+14
  magnetic_flux_quantum = 2.06783e-15
  conductance_quantum = 7.74809e-05
  inverse_of_conductance_quantum = 12906.4
  Josephson_constant = 4.83598e+14
  von_Klitzing_constant = 25812.8
  Bohr_magneton = 9.27401e-24
  Bohr_magneton_in_eV_per_T = 5.78838e-05
  Bohr_magneton_in_Hz_per_T = 1.39962e+10
  Bohr_magneton_in_inverse_meter_per_tesla = 46.6865
  Bohr_magneton_in_K_per_T = 0.671713
  nuclear_magneton = 5.05078e-27
  nuclear_magneton_in_eV_per_T = 3.15245e-08
  nuclear_magneton_in_MHz_per_T = 7.62259
  nuclear_magneton_in_inverse_meter_per_tesla = 0.0254262
  nuclear_magneton_in_K_per_T = 0.000365826
Component codata_2006_electromagnetic_uncertainty
  elementary_charge_uncertainty = 4e-27
  elementary_charge_over_h_uncertainty = 6000000
  magnetic_flux_quantum_uncertainty = 5.2e-23
  conductance_quantum_uncertainty = 5.3e-14
  inverse_of_conductance_quantum_uncertainty = 8.8e-06
  Josephson_constant_uncertainty = 12000000
  von_Klitzing_constant_uncertainty = 1.8e-05
  Bohr_magneton_uncertainty = 2.3e-31
  Bohr_magneton_in_eV_per_T_uncertainty = 7.9e-14
  Bohr_magneton_in_Hz_per_T_uncertainty = 350
  Bohr_magneton_in_inverse_meter_per_tesla_uncertainty = 1.2e-06
  Bohr_magneton_in_K_per_T_uncertainty = 1.2e-06
  nuclear_magneton_uncertainty = 1.3e-34
  nuclear_magneton_in_eV_per_T_uncertainty = 4.5e-17
  nuclear_magneton_in_MHz_per_T_uncertainty = 1.9e-07
  nuclear_magneton_in_inverse_meter_per_tesla_uncertainty = 6.4e-10
  nuclear_magneton_in_K_per_T_uncertainty = 6.4e-10
Component codata_2006_atomic_and_nuclear
  fine_structure_constant = 0.00729735
  inverse_fine_structure_constant = 137.036
  Rydberg_constant = 1.09737e+07
  Rydberg_constant_times_c_in_Hz = 3.28984e+15
  Rydberg_constant_times_hc_in_J = 2.17987e-18
  Rydberg_constant_times_hc_in_eV = 13.6057
  Bohr_radius = 5.29177e-11
  Hartree_energy = 4.35974e-18
  Hartree_energy_in_eV = 27.2114
  quantum_of_circulation = 0.000363695
  quantum_of_circulation_times_2 = 0.00072739
  Fermi_coupling_constant = 1.16637e-05
  weak_mixing_angle = 0.22255
  electron_mass = 9.10938e-31
  electron_mass_in_u = 0.00054858
  electron_mass_energy_equivalent = 8.1871e-14
  electron_mass_energy_equivalent_in_MeV = 0.510999
  electron_muon_mass_ratio = 0.00483633
  electron_tau_mass_ratio = 0.000287564
  electron_proton_mass_ratio = 0.000544617
  electron_neutron_mass_ratio = 0.000543867
  electron_deuteron_mass_ratio = 0.000272444
  electron_to_alpha_particle_mass_ratio = 0.000137093
  electron_charge_to_mass_quotient = -1.75882e+11
  electron_molar_mass = 5.4858e-07
  Compton_wavelength = 2.42631e-12
  Compton_wavelength_over_2_pi = 3.86159e-13
  classical_electron_radius = 2.81794e-15
  Thomson_cross_section = 6.65246e-29
  electron_magnetic_moment = -9.28476e-24
  electron_magnetic_moment_to_Bohr_magneton_ratio = -1.00116
  electron_magnetic_moment_to_nuclear_magneton_ratio = -1838.28
  electron_magnetic_moment_anomaly = 0.00115965
  electron_g_factor = -2.00232
  electron_muon_magnetic_moment_ratio = 206.767
  electron_proton_magnetic_moment_ratio = -658.211
  electron_to_shielded_proton_magnetic_moment_ratio = -658.228
  electron_neutron_magnetic_moment_ratio = 960.92
  electron_deuteron_magnetic_moment_ratio = -2143.92
  electron_to_shielded_helion_magnetic_moment_ratio = 864.058
  electron_gyromagnetic_ratio = 1.76086e+11
  electron_gyromagnetic_ratio_over_2_pi = 28025
  muon_mass = 1.88353e-28
  muon_mass_in_u = 0.113429
  muon_mass_energy_equivalent = 1.69283e-11
  muon_mass_energy_equivalent_in_MeV = 105.658
  muon_electron_mass_ratio = 206.768
  muon_tau_mass_ratio = 0.0594592
  muon_proton_mass_ratio = 0.11261
  muon_neutron_mass_ratio = 0.112455
  muon_molar_mass = 0.000113429
  muon_Compton_wavelength = 1.17344e-14
  muon_Compton_wavelength_over_2_pi = 1.86759e-15
  muon_magnetic_moment = -4.49045e-26
  muon_magnetic_moment_to_Bohr_magneton_ratio = -0.00484197
  muon_magnetic_moment_to_nuclear_magneton_ratio = -8.8906
  muon_magnetic_moment_anomaly = 0.00116592
  muon_g_factor = -2.00233
  muon_proton_magnetic_moment_ratio = -3.18335
  tau_mass = 3.16777e-27
  tau_mass_in_u = 1.90768
  tau_mass_energy_equivalent = 2.84705e-10
  tau_mass_energy_equivalent_in_MeV = 1776.99
  tau_electron_mass_ratio = 3477.48
  tau_muon_mass_ratio = 16.8183
  tau_proton_mass_ratio = 1.8939
  tau_neutron_mass_ratio = 1.89129
  tau_molar_mass = 0.00190768
  tau_Compton_wavelength = 6.9772e-16
  tau_Compton_wavelength_over_2_pi = 1.11046e-16
  proton_mass = 1.67262e-27
  proton_mass_in_u = 1.00728
  proton_mass_energy_equivalent = 1.50328e-10
  proton_mass_energy_equivalent_in_MeV = 938.272
  proton_electron_mass_ratio = 1836.15
  proton_muon_mass_ratio = 8.88024
  proton_tau_mass_ratio = 0.528012
  proton_neutron_mass_ratio = 0.998623
  proton_charge_to_mass_quotient = 9.57883e+07
  proton_molar_mass = 0.00100728
  proton_Compton_wavelength = 1.32141e-15
  proton_Compton_wavelength_over_2_pi = 2.10309e-16
  proton_rms_charge_radius = 8.768e-16
  proton_magnetic_moment = 1.41061e-26
  proton_magnetic_moment_to_Bohr_magneton_ratio = 0.00152103
  proton_magnetic_moment_to_nuclear_magneton_ratio = 2.79285
  proton_g_factor = 5.58569
  proton_neutron_magnetic_moment_ratio = -1.4599
  shielded_proton_magnetic_moment = 1.41057e-26
  shielded_proton_magnetic_moment_to_Bohr_magneton_ratio = 0.00152099
  shielded_proton_magnetic_moment_to_nuclear_magneton_ratio = 2.79278
  proton_magnetic_shielding_correction = 2.5694e-05
  proton_gyromagnetic_ratio = 2.67522e+08
  proton_gyromagnetic_ratio_over_2_pi = 42.5775
  shielded_proton_gyromagnetic_ratio = 2.67515e+08
  shielded_proton_gyromagnetic_ratio_over_2_pi = 42.5764
  neutron_mass = 1.67493e-27
  neutron_mass_in_u = 1.00866
  neutron_mass_energy_equivalent = 1.50535e-10
  neutron_mass_energy_equivalent_in_MeV = 939.565
  neutron_electron_mass_ratio = 1838.68
  neutron_muon_mass_ratio = 8.89248
  neutron_tau_mass_ratio = 0.52874
  neutron_proton_mass_ratio = 1.00138
  neutron_molar_mass = 0.00100866
  neutron_Compton_wavelength = 1.31959e-15
  neutron_Compton_wavelength_over_2_pi = 2.10019e-16
  neutron_magnetic_moment = -9.66236e-27
  neutron_magnetic_moment_to_Bohr_magneton_ratio = -0.00104188
  neutron_magnetic_moment_to_nuclear_magneton_ratio = -1.91304
  neutron_g_factor = -3.82609
  neutron_electron_magnetic_moment_ratio = 0.00104067
  neutron_proton_magnetic_moment_ratio = -0.684979
  neutron_to_shielded_proton_magnetic_moment_ratio = -0.684997
  neutron_gyromagnetic_ratio = 183247185
  neutron_gyromagnetic_ratio_over_2_pi = 29.1647
  deuteron_mass = 3.34358e-27
  deuteron_mass_in_u = 2.01355
  deuteron_mass_energy_equivalent = 3.00506e-10
  deuteron_mass_energy_equivalent_in_MeV = 1875.61
  deuteron_electron_mass_ratio = 3670.48
  deuteron_proton_mass_ratio = 1.99901
  deuteron_molar_mass = 0.00201355
  deuteron_rms_charge_radius = 2.1402e-15
  deuteron_magnetic_moment = 4.33073e-27
  deuteron_magnetic_moment_to_Bohr_magneton_ratio = 0.000466975
  deuteron_magnetic_moment_to_nuclear_magneton_ratio = 0.857438
  deuteron_g_factor = 0.857438
  deuteron_electron_magnetic_moment_ratio = -0.000466435
  deuteron_proton_magnetic_moment_ratio = 0.307012
  deuteron_neutron_magnetic_moment_ratio = -0.448207
  triton_mass = 5.00736e-27
  triton_mass_in_u = 3.0155
  triton_mass_energy_equivalent = 4.50039e-10
  triton_mass_energy_equivalent_in_MeV = 2808.92
  triton_electron_mass_ratio = 5496.92
  triton_proton_mass_ratio = 2.99372
  triton_molar_mass = 0.0030155
  triton_magnetic_moment = 1.50461e-26
  triton_magnetic_moment_to_Bohr_magneton_ratio = 0.00162239
  triton_magnetic_moment_to_nuclear_magneton_ratio = 2.97896
  triton_g_factor = 5.95792
  triton_electron_magnetic_moment_ratio = -0.00162051
  triton_proton_magnetic_moment_ratio = 1.06664
  triton_neutron_magnetic_moment_ratio = -1.55719
  helion_mass = 5.00641e-27
  helion_mass_in_u = 3.01493
  helion_mass_energy_equivalent = 4.49954e-10
  helion_mass_energy_equivalent_in_MeV = 2808.39
  helion_electron_mass_ratio = 5495.89
  helion_proton_mass_ratio = 2.99315
  helion_molar_mass = 0.00301493
  shielded_helion_magnetic_moment = -1.07455e-26
  shielded_helion_magnetic_moment_to_Bohr_magneton_ratio = -0.00115867
  shielded_helion_magnetic_moment_to_nuclear_magneton_ratio = -2.1275
  shielded_helion_to_proton_magnetic_moment_ratio = -0.761767
  shielded_helion_to_shielded_proton_magnetic_moment_ratio = -0.761786
  shielded_helion_gyromagnetic_ratio = 203789473
  shielded_helion_gyromagnetic_ratio_over_2_pi = 32.4341
  alpha_particle_mass = 6.64466e-27
  alpha_particle_mass_in_u = 4.00151
  alpha_particle_mass_energy_equivalent = 5.97192e-10
  alpha_particle_mass_energy_equivalent_in_MeV = 3727.38
  alpha_particle_electron_mass_ratio = 7294.3
  alpha_particle_proton_mass_ratio = 3.9726
  alpha_particle_molar_mass = 0.00400151
Component codata_2006_atomic_and_nuclear_uncertainty
  fine_structure_constant_uncertainty = 5e-12
  inverse_fine_structure_constant_uncertainty = 9.4e-08
  Rydberg_constant_uncertainty = 7.3e-05
  Rydberg_constant_times_c_in_Hz_uncertainty = 22000
  Rydberg_constant_times_hc_in_J_uncertainty = 1.1e-25
  Rydberg_constant_times_hc_in_eV_uncertainty = 3.4e-07
  Bohr_radius_uncertainty = 3.6e-20
  Hartree_energy_uncertainty = 2.2e-25
  Hartree_energy_in_eV_uncertainty = 6.8e-07
  quantum_of_circulation_uncertainty = 5e-13
  quantum_of_circulation_times_2_uncertainty = 1e-12
  Fermi_coupling_constant_uncertainty = 1e-10
  weak_mixing_angle_uncertainty = 0.00056
  electron_mass_uncertainty = 4.5e-38
  electron_mass_in_u_uncertainty = 2.3e-13
  electron_mass_energy_equivalent_uncertainty = 4.1e-21
  electron_mass_energy_equivalent_in_MeV_uncertainty = 1.3e-08
  electron_muon_mass_ratio_uncertainty = 1.2e-10
  electron_tau_mass_ratio_uncertainty = 4.7e-08
  electron_proton_mass_ratio_uncertainty = 2.4e-13
  electron_neutron_mass_ratio_uncertainty = 3.3e-13
  electron_deuteron_mass_ratio_uncertainty = 1.2e-13
  electron_to_alpha_particle_mass_ratio_uncertainty = 5.8e-14
  electron_charge_to_mass_quotient_uncertainty = 4400
  electron_molar_mass_uncertainty = 2.3e-16
  Compton_wavelength_uncertainty = 3.3e-21
  Compton_wavelength_over_2_pi_uncertainty = 5.3e-22
  classical_electron_radius_uncertainty = 5.8e-24
  Thomson_cross_section_uncertainty = 2.7e-37
  electron_magnetic_moment_uncertainty = 2.3e-31
  electron_magnetic_moment_to_Bohr_magneton_ratio_uncertainty = 7.4e-13
  electron_magnetic_moment_to_nuclear_magneton_ratio_uncertainty = 8e-07
  electron_magnetic_moment_anomaly_uncertainty = 7.4e-13
  electron_g_factor_uncertainty = 1.5e-12
  electron_muon_magnetic_moment_ratio_uncertainty = 5.2e-06
  electron_proton_magnetic_moment_ratio_uncertainty = 5.4e-06
  electron_to_shielded_proton_magnetic_moment_ratio_uncertainty = 7.2e-06
  electron_neutron_magnetic_moment_ratio_uncertainty = 0.00023
  electron_deuteron_magnetic_moment_ratio_uncertainty = 1.8e-05
  electron_to_shielded_helion_magnetic_moment_ratio_uncertainty = 1e-05
  electron_gyromagnetic_ratio_uncertainty = 4400
  electron_gyromagnetic_ratio_over_2_pi_uncertainty = 0.0007
  muon_mass_uncertainty = 1.1e-35
  muon_mass_in_u_uncertainty = 2.9e-09
  muon_mass_energy_equivalent_uncertainty = 9.5e-19
  muon_mass_energy_equivalent_in_MeV_uncertainty = 3.8e-06
  muon_electron_mass_ratio_uncertainty = 5.2e-06
  muon_tau_mass_ratio_uncertainty = 9.7e-06
  muon_proton_mass_ratio_uncertainty = 2.9e-09
  muon_neutron_mass_ratio_uncertainty = 2.9e-09
  muon_molar_mass_uncertainty = 2.9e-12
  muon_Compton_wavelength_uncertainty = 3e-22
  muon_Compton_wavelength_over_2_pi_uncertainty = 4.7e-23
  muon_magnetic_moment_uncertainty = 1.6e-33
  muon_magnetic_moment_to_Bohr_magneton_ratio_uncertainty = 1.2e-10
  muon_magnetic_moment_to_nuclear_magneton_ratio_uncertainty = 2.3e-07
  muon_magnetic_moment_anomaly_uncertainty = 6e-10
  muon_g_factor_uncertainty = 1.2e-09
  muon_proton_magnetic_moment_ratio_uncertainty = 8.5e-08
  tau_mass_uncertainty = 5.2e-31
  tau_mass_in_u_uncertainty = 0.00031
  tau_mass_energy_equivalent_uncertainty = 4.6e-14
  tau_mass_energy_equivalent_in_MeV_uncertainty = 0.29
  tau_electron_mass_ratio_uncertainty = 0.57
  tau_muon_mass_ratio_uncertainty = 0.0027
  tau_proton_mass_ratio_uncertainty = 0.00031
  tau_neutron_mass_ratio_uncertainty = 0.00031
  tau_molar_mass_uncertainty = 3.1e-07
  tau_Compton_wavelength_uncertainty = 1.1e-19
  tau_Compton_wavelength_over_2_pi_uncertainty = 1.8e-20
  proton_mass_uncertainty = 8.3e-35
  proton_mass_in_u_uncertainty = 1e-10
  proton_mass_energy_equivalent_uncertainty = 7.5e-18
  proton_mass_energy_equivalent_in_MeV_uncertainty = 2.3e-05
  proton_electron_mass_ratio_uncertainty = 8e-07
  proton_muon_mass_ratio_uncertainty = 2.3e-07
  proton_tau_mass_ratio_uncertainty = 8.6e-05
  proton_neutron_mass_ratio_uncertainty = 4.6e-10
  proton_charge_to_mass_quotient_uncertainty = 2.4
  proton_molar_mass_uncertainty = 1e-13
  proton_Compton_wavelength_uncertainty = 1.9e-24
  proton_Compton_wavelength_over_2_pi_uncertainty = 3e-25
  proton_rms_charge_radius_uncertainty = 6.9e-18
  proton_magnetic_moment_uncertainty = 3.7e-34
  proton_magnetic_moment_to_Bohr_magneton_ratio_uncertainty = 1.2e-11
  proton_magnetic_moment_to_nuclear_magneton_ratio_uncertainty = 2.3e-08
  proton_g_factor_uncertainty = 4.6e-08
  proton_neutron_magnetic_moment_ratio_uncertainty = 3.4e-07
  shielded_proton_magnetic_moment_uncertainty = 3.8e-34
  shielded_proton_magnetic_moment_to_Bohr_magneton_ratio_uncertainty = 1.7e-11
  shielded_proton_magnetic_moment_to_nuclear_magneton_ratio_uncertainty = 3e-08
  proton_magnetic_shielding_correction_uncertainty = 1.4e-08
  proton_gyromagnetic_ratio_uncertainty = 7
  proton_gyromagnetic_ratio_over_2_pi_uncertainty = 1.1e-06
  shielded_proton_gyromagnetic_ratio_uncertainty = 7.3
  shielded_proton_gyromagnetic_ratio_over_2_pi_uncertainty = 1.2e-06
  neutron_mass_uncertainty = 8.4e-35
  neutron_mass_in_u_uncertainty = 4.3e-10
  neutron_mass_energy_equivalent_uncertainty = 7.5e-18
  neutron_mass_energy_equivalent_in_MeV_uncertainty = 2.3e-05
  neutron_electron_mass_ratio_uncertainty = 1.1e-06
  neutron_muon_mass_ratio_uncertainty = 2.3e-07
  neutron_tau_mass_ratio_uncertainty = 8.6e-05
  neutron_proton_mass_ratio_uncertainty = 4.6e-10
  neutron_molar_mass_uncertainty = 4.3e-13
  neutron_Compton_wavelength_uncertainty = 2e-24
  neutron_Compton_wavelength_over_2_pi_uncertainty = 3.1e-25
  neutron_magnetic_moment_uncertainty = 2.3e-33
  neutron_magnetic_moment_to_Bohr_magneton_ratio_uncertainty = 2.5e-10
  neutron_magnetic_moment_to_nuclear_magneton_ratio_uncertainty = 4.5e-07
  neutron_g_factor_uncertainty = 9e-07
  neutron_electron_magnetic_moment_ratio_uncertainty = 2.5e-10
  neutron_proton_magnetic_moment_ratio_uncertainty = 1.6e-07
  neutron_to_shielded_proton_magnetic_moment_ratio_uncertainty = 1.6e-07
  neutron_gyromagnetic_ratio_uncertainty = 43
  neutron_gyromagnetic_ratio_over_2_pi_uncertainty = 6.9e-06
  deuteron_mass_uncertainty = 1.7e-34
  deuteron_mass_in_u_uncertainty = 7.8e-11
  deuteron_mass_energy_equivalent_uncertainty = 1.5e-17
  deuteron_mass_energy_equivalent_in_MeV_uncertainty = 4.7e-05
  deuteron_electron_mass_ratio_uncertainty = 1.6e-06
  deuteron_proton_mass_ratio_uncertainty = 2.2e-10
  deuteron_molar_mass_uncertainty = 7.8e-14
  deuteron_rms_charge_radius_uncertainty = 2.8e-18
  deuteron_magnetic_moment_uncertainty = 1.1e-34
  deuteron_magnetic_moment_to_Bohr_magneton_ratio_uncertainty = 3.9e-12
  deuteron_magnetic_moment_to_nuclear_magneton_ratio_uncertainty = 7.2e-09
  deuteron_g_factor_uncertainty = 7.2e-09
  deuteron_electron_magnetic_moment_ratio_uncertainty = 3.9e-12
  deuteron_proton_magnetic_moment_ratio_uncertainty = 2.4e-09
  deuteron_neutron_magnetic_moment_ratio_uncertainty = 1.1e-07
  triton_mass_uncertainty = 2.5e-34
  triton_mass_in_u_uncertainty = 2.5e-09
  triton_mass_energy_equivalent_uncertainty = 2.2e-17
  triton_mass_energy_equivalent_in_MeV_uncertainty = 7e-05
  triton_electron_mass_ratio_uncertainty = 5.1e-06
  triton_proton_mass_ratio_uncertainty = 2.5e-09
  triton_molar_mass_uncertainty = 2.5e-12
  triton_magnetic_moment_uncertainty = 4.2e-34
  triton_magnetic_moment_to_Bohr_magneton_ratio_uncertainty = 2.1e-11
  triton_magnetic_moment_to_nuclear_magneton_ratio_uncertainty = 3.8e-08
  triton_g_factor_uncertainty = 7.6e-08
  triton_electron_magnetic_moment_ratio_uncertainty = 2.1e-11
  triton_proton_magnetic_moment_ratio_uncertainty = 1e-08
  triton_neutron_magnetic_moment_ratio_uncertainty = 3.7e-07
  helion_mass_uncertainty = 2.5e-34
  helion_mass_in_u_uncertainty = 2.6e-09
  helion_mass_energy_equivalent_uncertainty = 2.2e-17
  helion_mass_energy_equivalent_in_MeV_uncertainty = 7e-05
  helion_electron_mass_ratio_uncertainty = 5.2e-06
  helion_proton_mass_ratio_uncertainty = 2.6e-09
  helion_molar_mass_uncertainty = 2.6e-12
  shielded_helion_magnetic_moment_uncertainty = 3e-34
  shielded_helion_magnetic_moment_to_Bohr_magneton_ratio_uncertainty = 1.4e-11
  shielded_helion_magnetic_moment_to_nuclear_magneton_ratio_uncertainty = 2.5e-08
  shielded_helion_to_proton_magnetic_moment_ratio_uncertainty = 1.1e-08
  shielded_helion_to_shielded_proton_magnetic_moment_ratio_uncertainty = 3.3e-09
  shielded_helion_gyromagnetic_ratio_uncertainty = 5.6
  shielded_helion_gyromagnetic_ratio_over_2_pi_uncertainty = 9e-07
  alpha_particle_mass_uncertainty = 3.3e-34
  alpha_particle_mass_in_u_uncertainty = 6.2e-11
  alpha_particle_mass_energy_equivalent_uncertainty = 3e-17
  alpha_particle_mass_energy_equivalent_in_MeV_uncertainty = 9.3e-05
  alpha_particle_electron_mass_ratio_uncertainty = 3.1e-06
  alpha_particle_proton_mass_ratio_uncertainty = 4.1e-10
  alpha_particle_molar_mass_uncertainty = 6.2e-14
Component codata_2006_physicochemical
  Avogadro_constant = 6.02214e+23
  atomic_mass_constant = 1.66054e-27
  atomic_mass_constant_energy_equivalent = 1.49242e-10
  atomic_mass_constant_energy_equivalent_in_MeV = 931.494
  Faraday_constant = 96485.3
  molar_Planck_constant = 3.99031e-10
  molar_Planck_constant_times_c = 0.119627
  molar_gas_constant = 8.31447
  Boltzmann_constant = 1.38065e-23
  Boltzmann_constant_in_Hz_per_K = 2.08366e+10
  Boltzmann_constant_in_eV_per_K = 8.61734e-05
  Boltzmann_constant_in_inverse_meter_per_kelvin = 69.5036
  molar_volume_of_ideal_gas_273_15K_101_325kPa = 0.022414
  Loschmidt_constant = 2.68678e+25
  molar_volume_of_ideal_gas_273_15K_100kPa = 0.022711
  Sackur_Tetrode_constant_1K_100kPa = -1.1517
  Sackur_Tetrode_constant_1K_101_325kPa = -1.16487
  Stefan_Boltzmann_constant = 5.6704e-08
  first_radiation_constant = 3.74177e-16
  first_radiation_constant_for_spectral_radiance = 1.19104e-16
  second_radiation_constant = 0.0143878
  Wien_wavelength_displacement_law_constant = 0.00289777
  Wien_frequency_displacement_law_constant = 5.87893e+10
Component codata_2006_physicochemical_uncertainty
  Avogadro_constant_uncertainty = 3e+16
  atomic_mass_constant_uncertainty = 8.3e-35
  atomic_mass_constant_energy_equivalent_uncertainty = 7.4e-18
  atomic_mass_constant_energy_equivalent_in_MeV_uncertainty = 2.3e-05
  Faraday_constant_uncertainty = 0.0024
  molar_Planck_constant_uncertainty = 5.7e-19
  molar_Planck_constant_times_c_uncertainty = 1.7e-10
  molar_gas_constant_uncertainty = 1.5e-05
  Boltzmann_constant_uncertainty = 2.4e-29
  Boltzmann_constant_in_Hz_per_K_uncertainty = 36000
  Boltzmann_constant_in_eV_per_K_uncertainty = 1.5e-10
  Boltzmann_constant_in_inverse_meter_per_kelvin_uncertainty = 0.00012
  molar_volume_of_ideal_gas_273_15K_101_325kPa_uncertainty = 3.9e-08
  Loschmidt_constant_uncertainty = 4.7e+19
  molar_volume_of_ideal_gas_273_15K_100kPa_uncertainty = 4e-08
  Sackur_Tetrode_constant_1K_100kPa_uncertainty = 4.4e-06
  Sackur_Tetrode_constant_1K_101_325kPa_uncertainty = 4.4e-06
  Stefan_Boltzmann_constant_uncertainty = 4e-13
  first_radiation_constant_uncertainty = 1.9e-23
  first_radiation_constant_for_spectral_radiance_uncertainty = 5.9e-24
  second_radiation_constant_uncertainty = 2.5e-08
  Wien_wavelength_displacement_law_constant_uncertainty = 5.1e-09
  Wien_frequency_displacement_law_constant_uncertainty = 100000